Chlorodiphenyl (54% Chlorine)
Xenopus laevis, Comparative Toxicogenomics Database, MeSH D020111

Chlorodiphenyl (54% Chlorine) results in increased expression of mRNA:
- CYP1A1, NGF, POMC (PMID 15721885)
- TTR (PMID 16720020)

Chlorodiphenyl (54% Chlorine) results in decreased expression of mRNA:
- DIO2, DIO3 (PMID 16720020)
